Malonyl Coenzyme A
Homo sapiens, Comparative Toxicogenomics Database, MeSH D008316

Effects on cell and tissue processes:
- ACACB protein affects the reaction [[Glucose affects acetyl-CoA metabolic process] which results in increased abundance of Malonyl Coenzyme A], in Podocytes, Cells, Cultured (PMID 33957017)
- [Glucose affects acetyl-CoA metabolic process] which results in increased abundance of Malonyl Coenzyme A, in Podocytes, Cells, Cultured (PMID 33957017)
